MNXR193509: reaction in the MetaNetX namespace

Reaction: CDP-L-ribitol (MNXM1092685) + alpha-D-Gal-(1->3)-alpha-L-FucNAm-(1->3)-alpha-D-GlcNAc-PP-undecaprenol (MNXM1132548) = CMP (MNXM1103302) + D-Rib-ol-5P-(O->6)-alpha-D-Gal-(1->3)-alpha-L-FucNAm-(1->3)-alpha-D-GlcNAc-PP-Und (MNXM1132549) + H(+) (MNXM1)
Mass and charge balanced.
Compounds:
- CDP-L-ribitol (MNXM1092685; chebi:57608), C14H23N3O15P2, charge -2, SMILES NC1=NC(=O)N([C@@H]2O[C@H](COP(=O)([O-])OP(=O)([O-])OC[C@@H](O)[C@@H](O)[C@@H](O)CO)[C@@H](O)[C@H]2O)C=C1
- alpha-D-Gal-(1->3)-alpha-L-FucNAm-(1->3)-alpha-D-GlcNAc-PP-undecaprenol (MNXM1132548; metacycM:CPD-23812), C77H128N3O20P2, charge -1, SMILES CC(=[NH2+])N[C@@H]1[C@H](O[C@H]2[C@H](O)[C@@H](CO)O[C@H](OP(=O)([O-])OP(=O)([O-])OC/C=C(/C)CC/C=C(/C)CC/C=C(/C)CC/C=C(/C)CC/C=C(/C)CC/C=C(/C)CC/C=C(/C)CC/C=C(/C)CC/C=C(\C)CC/C=C(\C)CCC=C(C)C)[C@@H]2NC(C)=O)O[C@@H](C)[C@@H](O)[C@H]1O[C@H]1O[C@H](CO)[C@H](O)[C@H](O)[C@H]1O
- CMP (MNXM1103302; chebi:60377), C9H12N3O8P, charge -2, SMILES NC1=NC(=O)N([C@@H]2O[C@H](COP(=O)([O-])[O-])[C@@H](O)[C@H]2O)C=C1
- D-Rib-ol-5P-(O->6)-alpha-D-Gal-(1->3)-alpha-L-FucNAm-(1->3)-alpha-D-GlcNAc-PP-Und (MNXM1132549; metacycM:CPD-23813), C82H138N3O27P3, charge -2, SMILES CC(=[NH2+])N[C@@H]1[C@H](O[C@H]2[C@H](O)[C@@H](CO)O[C@H](OP(=O)([O-])OP(=O)([O-])OC/C=C(/C)CC/C=C(/C)CC/C=C(/C)CC/C=C(/C)CC/C=C(/C)CC/C=C(/C)CC/C=C(/C)CC/C=C(/C)CC/C=C(\C)CC/C=C(\C)CCC=C(C)C)[C@@H]2NC(C)=O)O[C@@H](C)[C@@H](O)[C@H]1O[C@H]1O[C@H](COP(=O)([O-])OC[C@@H](O)[C@@H](O)[C@@H](O)CO)[C@H](O)[C@H](O)[C@H]1O
- H(+) (MNXM1; mnx:PROTON), H, charge 1, SMILES [H+]
EC numbers: 2.4.1

The same reaction in each source database:
- MetaCyc RXN-21899: CDP-ribitol + alpha-D-Gal-(1->3)-alpha-L-FucNAm-(1->3)-alpha-D-GlcNAc-PP-undecaprenol => CMP + D-Rib-ol-5P-(O->6)-alpha-D-Gal-(1->3)-alpha-L-FucNAm-(1->3)-alpha-D-GlcNAc-PP-Und + H+
